Organism: Homo sapiens
Source: PhosphoSitePlus regulatory sites

Modified sites with a known effect (3):
- S114 phosphorylation: EETRTPEsQPDTPPG | function: molecular association, regulation; enzymatic activity, inhibited; intracellular localization; enzymatic activity, induced | process: DNA repair, induced | other binding: DNA (induced) | PMID 21637298; 21824916
- S126 phosphorylation: PPGTPLVsQDEKRDA | function: molecular association, regulation; enzymatic activity, inhibited; intracellular localization; enzymatic activity, induced | process: DNA repair, induced | other binding: DNA (induced) | PMID 21637298; 21824916
- K226 acetylation: QMSIGRGkLPAEEFK | domain PNK3P | function: enzymatic activity, induced | process: DNA repair, induced | note: DSBs in the transcribed genes requires acetylation at K226,  two sites form distinct pathway specific repair complexes; modest activity of 3?-phosphatase activity, repairing SSBs in the transcribed genes | PMID 37645927

Protein: PNKP (polynucleotide kinase 3'-phosphatase)
Protein type: DNA-binding; EC 2.7.1.78; EC 3.1.3.32; Kinase, other; Phosphatase (non-protein)
UniProt: Q96T60
